PD-1/PD-L1 Pathway: A Perspective on Comparative Immuno-Oncology
The PD-1/PD-L1 Pathway: A Perspective on Comparative Immuno-Oncology. Sandra Schöniger, et al. Animals (Basel). 2022 Oct;12(19):2661. PMC9558501, F9

PD-L1 expressed by a macrophage (M, as depicted), tumor cell, or regulatory T cell can also bind to CD80 of a lymphocyte (L). This results in inhibition of the functional activity of the PD-1-bearing target cell (A). The “cis” interaction of PD-L1 and CD80 molecules on the same cell, e.g., a macrophage or lymphocyte, prevents their binding in “trans” and thus counteracts their inhibitory function (B). TCR = T cell receptor; MHC = major histocompatibility complex class I or II molecule; PD-1 = programmed cell death protein 1; PD-L1 = programmed death-ligand 1.
